The Keap1-Nrf2 signalling pathway in antioxidative stress-related radio- and chemoresistance
Antioxidative Stress: Inhibiting Reactive Oxygen Species Production as a Cause of Radioresistance and Chemoresistance. Yanchi Chen, et al. Oxid Med Cell Longev. 2021;2021:6620306. PMC7884184, F2

The role of the Keap1-Nrf2 signalling pathway in antioxidative stress-related radio- and chemoresistance. (1) Degradation of Nrf2. Under normal conditions, Keap1 combines with Nrf2 to promote the degradation of Nrf2 by the 26S proteasome. (2) Activation of Nrf2. Radiation and chemotherapies increase the effective ROS concentration in cancer cells via the redox reaction of water and direct production of ROS, respectively. Later, increased ROS oxidise three cysteines within Keap1 to activate Nrf2 by dissociating Nrf2 from Keap1 and slowing down the speed of Nfr2 degradation. (3) Translocation of Nrf2. Activated Nrf2 translocates into the nucleus, forming the Nrf2-sMAF heterodimer with one of the small MAF (sMAF) proteins. The Nrf2-sMAF heterodimer binds to the CNC-sMAF binding element (CsMBE), resulting in increased antioxidant levels and reprogrammed metabolism. (4) Increased antioxidant enzymes. Various antioxidant genes including peroxiredoxin 1 (PRDX1), sulfiredoxin 1 (SRXN1), thioredoxin (TXN), and thioredoxin reductase 1 (TXNRD1) can be activated by Nrf2. (5) Reprogrammed metabolism. G6PD and 6PGD are the two major enzymes in the pentose phosphate pathway (PPP), which generates NADPH. Glutamate cysteine ligase (GCL) and glutathione synthase (GS) are the two rate-limiting enzymes in glutathione (GSH) de novo synthesis. Nrf2 promotes the translation and expression of GCL, GS, GSR, G6PD, and 6PGD. Increased antioxidant enzymes and reprogrammed metabolism can protect cancer cells from ROS-triggered cell death, leading to radio- and chemoresistance.

Automatic matches of the figure's words to Homo sapiens gene names (unchecked): KEAP1, TFEB, TXN, TXNRD1
